Organism: Synechococcus sp. (strain JA-3-3Ab) (Cyanobacteria bacterium Yellowstone A-Prime)

Member: Acyl carrier protein, gene acpP (CYA_2874), UniProt Q2JQZ8
  Location: Cytoplasm
  Function: Carrier of the growing fatty acid chain in fatty acid biosynthesis.
  Evidence for the pathway: by sequence model

Pathway: fatty acid biosynthesis (lipid metabolism) in Synechococcus sp. (strain JA-3-3Ab) (Cyanobacteria bacterium Yellowstone A-Prime).
